Organism: Xenopus tropicalis

Receptors in cell-cell communication lists:
1. fzd1: listed by ConnectomeDB2025; inferred from the human pair; PMID 10557084, 28733458
2. fzd10: listed by ConnectomeDB2025; inferred from the human pair; PMID 28733458
3. fzd2: listed by ConnectomeDB2025; inferred from the human pair; PMID 28733458
4. fzd4: listed by ConnectomeDB2025; inferred from the human pair; PMID 28733458
5. fzd5: listed by ConnectomeDB2025; inferred from the human pair; PMID 28733458
6. fzd7 (Frizzled-7): listed by ConnectomeDB2025; inferred from the human pair; PMID 18313787, 25892522, 28733458
7. fzd8: listed by ConnectomeDB2025; PMID 18528331
8. lrp5: listed by ConnectomeDB2025; inferred from the human pair; PMID 33236989
9. lrp6: listed by ConnectomeDB2025; PMID 18528331, 20713706, 33545636
10. ror2: listed by ConnectomeDB2025; inferred from the human pair; PMID 15388793
11. ryk: listed by ConnectomeDB2025; inferred from the human pair; PMID 16280981

Ligand: wnt3